Text mining of the figure suggests these Homo sapiens genes: IFNAR1, IFNAR2, IL10RA, TYK2, STAT1, STAT2, RIGI, STAT3, ISG15, OAS2, OAS1, GBP5, IRF3, IRF7

Caption: Schematic diagram of mechanisms for poly(dA:dT)-mediated HSV-2 inhibition in human cervical epithelial cells. Poly(dA:dT) can be recognized by RNA polymerase III which then converts DNA into 5’-ppp RNA, the ligand for RIG-I. The activation of RIG-I facilitates the phosphorylation and translocation of IRF3 and IRF7, resulting in the production of IFNs. The released IFNs bind to their corresponding receptors on the cell surface, and trigger JAK/STAT signaling pathway, facilitating STATs phosphorylation and inducing the antiviral ISGs (ISG15, ISG56, OAS1, OAS2, MxA, MxB, viperin, GBP5) which have the ability to block or inhibit HSV-2 at different steps of replication cycle.
Paper: Poly(dA:dT) Suppresses HSV-2 Infection of Human Cervical Epithelial Cells Through RIG-I Activation. Dan-Dan Shao, et al. Front Immunol. 2020;11:598884. PMC7923882, F13
Pathway figure: Mechanisms for poly(dA:dT)-mediated HSV-2 inhibition in human cervical epithelial cells
